MIBiG BGC0002747: lentinulin A

Organism: Lentinula edodes (NCBI taxon 5353)
Biosynthetic class: ribosomal, RiPP
Locus: JABWDW010000010.1, positions 799861-828214. Evidence linking the locus to the compound: Heterologous expression
Annotation: completeness unknown, quality questionable.

Compounds
- lentinulin A: SMILES CC[C@H](C)[C@@H]1NC(=O)[C@@H]([C@@H](C)CC)N(C)C(=O)[C@H](CC2=C[NH]C3=CC=CC=C23)NC(=O)CN(C)C(=O)[C@H](C(C)C)N(C)C(=O)[C@@H](C(C)C)NC(=O)CNC(=O)[C@@H](C(C)C)N(C)C(=O)[C@H](C(C)C)N(C)C(=O)CN(C)C(=O)[C@H](C(C)C)N(C)C(=O)[C@@H](C(C)C)N(C)C1=O; database ids npatlas:NPA033152

Genes, in cluster order
- C8R40DRAFT_71706 (KAH7877380.1; 400 aa, + strand): hypothetical protein
- C8R40DRAFT_1095846 (KAH7877381.1; 1416 aa, - strand): multidrug resistance-associated ABC transporter. predicted role: transport
- C8R40DRAFT_1159784 (KAH7877382.1; 251 aa, + strand): Triosephosphate isomerase
- C8R40DRAFT_1168743 (KAH7877383.1; 484 aa, - strand): cytochrome P450. predicted role: biosynthetic; domains p450
- C8R40DRAFT_1040599 (KAH7877384.1; 417 aa, - strand): tetrapyrrole methylase. predicted role: biosynthetic; domains TP_methylase
- C8R40DRAFT_1235998 (KAH7877385.1; 127 aa, - strand): hypothetical protein
- C8R40DRAFT_1168746 (KAH7877386.1; 525 aa, + strand): cytochrome P450. predicted role: biosynthetic; domains p450
- C8R40DRAFT_1040461 (KAH7877387.1; 705 aa, - strand): prolyl oligopeptidase. predicted role: biosynthetic; domains pop, Peptidase_S9
- C8R40DRAFT_72949 (KAH7877388.1; 291 aa, + strand): hypothetical protein
- C8R40DRAFT_1005490 (KAH7877389.1; 68 aa, + strand): hypothetical protein
- C8R40DRAFT_72270 (KAH7877390.1; 667 aa, + strand): hypothetical protein

References: PMID 33574430, doi:10.1038/s41598-021-91767-2